Relations of Homo sapiens LMX1A-AS1 in Comparative Toxicogenomics Database, through Pathway Commons

LMX1A-AS1 is affected by gold molecular entity [PMID 34973136].